Organism: Schizosaccharomyces pombe
Source: Gene Ontology annotations (PomBase)

Activated targets (2):
- cdc22 (SPAC1F7.05), ribonucleoside reductase large subunit Cdc22: target of RNA polymerase II cis-regulatory region sequence-specific DNA binding, high-throughput direct assay, PMID 40015273; target of DNA-binding transcription activator activity, RNA polymerase II-specific, mutant phenotype, during or as part of positive regulation of transcription by RNA polymerase II, PMID 7739540
- cig2 (SPAPB2B4.03), G1/S-specific B-type cyclin Cig2: target of RNA polymerase II cis-regulatory region sequence-specific DNA binding, high-throughput direct assay, PMID 40015273; target of DNA-binding transcription activator activity, RNA polymerase II-specific, mutant phenotype, PMID 7909513

Targets with no stated sign (71):
- pds5 (SPAC110.02), sister chromatid cohesion factor Pds5: target of RNA polymerase II cis-regulatory region sequence-specific DNA binding, high-throughput direct assay, PMID 40015273
- srw1 (SPAC144.13c), substrate-specific mitotic G1 APC coactivator Srw1/Ste9: target of RNA polymerase II cis-regulatory region sequence-specific DNA binding, high-throughput direct assay, PMID 40015273
- klp8 (SPAC144.14), kinesin-like protein Klp8: target of RNA polymerase II cis-regulatory region sequence-specific DNA binding, high-throughput direct assay, PMID 40015273
- cdt2 (SPAC17H9.19c), WD repeat protein Cdt2: target of RNA polymerase II cis-regulatory region sequence-specific DNA binding, high-throughput direct assay, PMID 40015273
- psc3 (SPAC17H9.20), mitotic cohesin complex non-SMC subunit Psc3: target of RNA polymerase II cis-regulatory region sequence-specific DNA binding, high-throughput direct assay, PMID 40015273
- hhf1 (SPAC1834.03c), histone H4 h4.1: target of RNA polymerase II cis-regulatory region sequence-specific DNA binding, high-throughput direct assay, PMID 40015273
- hht1 (SPAC1834.04), histone H3 h3.1: target of RNA polymerase II cis-regulatory region sequence-specific DNA binding, high-throughput direct assay, PMID 40015273
- rho1 (SPAC1F7.04), Rho family GTPase Rho1: target of RNA polymerase II cis-regulatory region sequence-specific DNA binding, high-throughput direct assay, PMID 40015273
- spk1 (SPAC31G5.09c), MAP kinase Spk1: target of RNA polymerase II cis-regulatory region sequence-specific DNA binding, high-throughput direct assay, PMID 40015273
- eta2 (SPAC31G5.10), RNA polymerase I termination factor, Myb family Eta2: target of RNA polymerase II cis-regulatory region sequence-specific DNA binding, high-throughput direct assay, PMID 40015273
- pol1 (SPAC3H5.06c), DNA-directed DNA polymerase alpha catalytic subunit POL1: target of RNA polymerase II cis-regulatory region sequence-specific DNA binding, high-throughput direct assay, PMID 40015273
- rpl702 (SPAC3H5.07), 60S ribosomal protein L7b: target of RNA polymerase II cis-regulatory region sequence-specific DNA binding, high-throughput direct assay, PMID 40015273
- mfm2 (SPAC513.03), M-factor precursor Mfm2: target of RNA polymerase II cis-regulatory region sequence-specific DNA binding, high-throughput direct assay, PMID 40015273
- SPOM_SPAC513.04 (SPAC513.04), uncharacterized protein: target of RNA polymerase II cis-regulatory region sequence-specific DNA binding, high-throughput direct assay, PMID 40015273
- ams1 (SPAC513.05), alpha-mannosidase: target of RNA polymerase II cis-regulatory region sequence-specific DNA binding, high-throughput direct assay, PMID 40015273
- dut1 (SPAC644.05c), deoxyuridine 5'-triphosphate nucleotidohydrolase: target of RNA polymerase II cis-regulatory region sequence-specific DNA binding, high-throughput direct assay, PMID 40015273
- mrc1 (SPAC694.06c), claspin: target of RNA polymerase II cis-regulatory region sequence-specific DNA binding, high-throughput direct assay, PMID 40015273
- slp1 (SPAC821.08c), ubiquitin ligase Slp1: target of RNA polymerase II cis-regulatory region sequence-specific DNA binding, high-throughput direct assay, PMID 40015273
- eng1 (SPAC821.09), cell septum surface endo-1,3-beta-glucanase Eng1: target of RNA polymerase II cis-regulatory region sequence-specific DNA binding, high-throughput direct assay, PMID 40015273
- tos4 (SPAP14E8.02), transcription factor: target of RNA polymerase II cis-regulatory region sequence-specific DNA binding, high-throughput direct assay, PMID 40015273
- mei3 (SPBC119.04), meiosis inducing protein Mei3;protein Mei3: target of RNA polymerase II cis-regulatory region sequence-specific DNA binding, high-throughput direct assay, PMID 40015273
- rti1 (SPBC119.14), DNA repair and recombination protein: target of RNA polymerase II cis-regulatory region sequence-specific DNA binding, high-throughput direct assay, PMID 40015273
- pht1 (SPBC11B10.10c), histone H2A.Z-like protein Pht1: target of RNA polymerase II cis-regulatory region sequence-specific DNA binding, high-throughput direct assay, PMID 40015273
- mef1 (SPBC1306.01c), mitochondrial translation elongation factor G: target of RNA polymerase II cis-regulatory region sequence-specific DNA binding, high-throughput direct assay, PMID 40015273
- trm734 (SPBC1306.02), protein Trm734: target of RNA polymerase II cis-regulatory region sequence-specific DNA binding, high-throughput direct assay, PMID 40015273
- rev1 (SPBC1347.01c), deoxycytidyl transferase Rev1: target of RNA polymerase II cis-regulatory region sequence-specific DNA binding, high-throughput direct assay, PMID 40015273
- ani1 (SPBC1347.02), FKBP-type peptidyl-prolyl cis-trans isomerase: target of RNA polymerase II cis-regulatory region sequence-specific DNA binding, high-throughput direct assay, PMID 40015273
- meu14 (SPBC1347.03), sporulation specific PIL domain protein Meu14: target of RNA polymerase II cis-regulatory region sequence-specific DNA binding, high-throughput direct assay, PMID 40015273
- cdc18 (SPBC14C8.07c), MCM loader: target of RNA polymerase II cis-regulatory region sequence-specific DNA binding, high-throughput direct assay, PMID 40015273
- mrpl24 (SPBC14C8.10), mitochondrial 54S ribosomal protein bL28m: target of RNA polymerase II cis-regulatory region sequence-specific DNA binding, high-throughput direct assay, PMID 40015273
- SPOM_SPBC1778.03C (SPBC1778.03c), NADH pyrophosphatase: target of RNA polymerase II cis-regulatory region sequence-specific DNA binding, high-throughput direct assay, PMID 40015273
- spo6 (SPBC1778.04), Spo4-Spo6 kinase complex regulatory subunit Spo6: target of RNA polymerase II cis-regulatory region sequence-specific DNA binding, high-throughput direct assay, PMID 40015273
- suc22 (SPBC25D12.04), ribonucleotide reductase small subunit Suc22: target of RNA polymerase II cis-regulatory region sequence-specific DNA binding, high-throughput direct assay, PMID 40015273
- ppk25 (SPBC32C12.03c), serine/threonine protein kinase Ppk25: target of RNA polymerase II cis-regulatory region sequence-specific DNA binding, high-throughput direct assay, PMID 40015273
- cdc10 (SPBC336.12c), DNA-binding transcription factor, MBF transcription factor complex subunit Cdc10: target of RNA polymerase II cis-regulatory region sequence-specific DNA binding, high-throughput direct assay, PMID 40015273
- mmp2 (SPBC336.13c), endopeptidase catalytic subunit: target of RNA polymerase II cis-regulatory region sequence-specific DNA binding, high-throughput direct assay, PMID 40015273
- fes1 (SPBC3B9.01), Hsp70 nucleotide exchange factor: target of RNA polymerase II cis-regulatory region sequence-specific DNA binding, high-throughput direct assay, PMID 40015273
- wpl1 (SPBC428.17c), WAPL family protein: target of RNA polymerase II cis-regulatory region sequence-specific DNA binding, high-throughput direct assay, PMID 40015273
- cdt1 (SPBC428.18), DNA replication licensing factor Cdt1: target of RNA polymerase II cis-regulatory region sequence-specific DNA binding, high-throughput direct assay, PMID 40015273
- tcg1 (SPBC660.11), single-stranded telomeric-binding protein Tgc1: target of RNA polymerase II cis-regulatory region sequence-specific DNA binding, high-throughput direct assay, PMID 40015273
- egt2 (SPBC660.12c), ergothioneine biosynthesis methyltransferase Egt2: target of RNA polymerase II cis-regulatory region sequence-specific DNA binding, high-throughput direct assay, PMID 40015273
- ssb1 (SPBC660.13c), DNA replication factor A subunit Ssb1: target of RNA polymerase II cis-regulatory region sequence-specific DNA binding, high-throughput direct assay, PMID 40015273
- mik1 (SPBC660.14), M phase inhibitor protein kinase Mik1: target of RNA polymerase II cis-regulatory region sequence-specific DNA binding, high-throughput direct assay, PMID 40015273
- pfh1 (SPBC887.14c), DNA repair and recombination protein: target of RNA polymerase II cis-regulatory region sequence-specific DNA binding, high-throughput direct assay, PMID 40015273
- fft2 (SPCC1235.05c), protein Fft2: target of RNA polymerase II cis-regulatory region sequence-specific DNA binding, high-throughput direct assay, PMID 40015273
- vma21 (SPCC1235.16), vacuolar H+-ATPase assembly protein Vma21: target of RNA polymerase II cis-regulatory region sequence-specific DNA binding, high-throughput direct assay, PMID 40015273
- ste6 (SPCC1442.01), RasGEF Ste6: target of RNA polymerase II cis-regulatory region sequence-specific DNA binding, high-throughput direct assay, PMID 40015273
- ptl1 (SPCC1450.16c), triacylglycerol lipase Ptl1: target of RNA polymerase II cis-regulatory region sequence-specific DNA binding, high-throughput direct assay, PMID 40015273
- tel1 (SPCC23B6.03c), ATM checkpoint kinase: target of RNA polymerase II cis-regulatory region sequence-specific DNA binding, high-throughput direct assay, PMID 40015273
- pdr16 (SPCC23B6.04c), sec14 family protein: target of RNA polymerase II cis-regulatory region sequence-specific DNA binding, high-throughput direct assay, PMID 40015273
- ams2 (SPCC290.04), GATA-type transcription factor Ams2: target of RNA polymerase II cis-regulatory region sequence-specific DNA binding, high-throughput direct assay, PMID 40015273
- rhp7 (SPCC330.02), DNA repair protein: target of RNA polymerase II cis-regulatory region sequence-specific DNA binding, high-throughput direct assay, PMID 40015273
- dfp1 (SPCC550.13), Hsk1-Dfp1 kinase complex regulatory subunit Dfp1: target of RNA polymerase II cis-regulatory region sequence-specific DNA binding, high-throughput direct assay, PMID 40015273
- kpa1 (SPCC553.07c), DinB-like DNA repair polymerase kappa: target of RNA polymerase II cis-regulatory region sequence-specific DNA binding, high-throughput direct assay, PMID 40015273
- duc1 (SPCC594.01), protein duc1: target of RNA polymerase II cis-regulatory region sequence-specific DNA binding, high-throughput direct assay, PMID 40015273
- SPOM_SPCC63.13 (SPCC63.13), DNAJ (Hsp40) chaperone family protein: target of RNA polymerase II cis-regulatory region sequence-specific DNA binding, high-throughput direct assay, PMID 40015273
- eis1 (SPCC63.14), eisosome assembly protein Eis1: target of RNA polymerase II cis-regulatory region sequence-specific DNA binding, high-throughput direct assay, PMID 40015273
- SPOM_SPCC70.08C (SPCC70.08c), methyltransferase: target of RNA polymerase II cis-regulatory region sequence-specific DNA binding, high-throughput direct assay, PMID 40015273
- mug9 (SPCC70.09c), protein mug9: target of RNA polymerase II cis-regulatory region sequence-specific DNA binding, high-throughput direct assay, PMID 40015273
- SPOM_SPCC70.10 (SPCC70.10), uncharacterized protein: target of RNA polymerase II cis-regulatory region sequence-specific DNA binding, high-throughput direct assay, PMID 40015273
- SPOM_SPCPB1C11.02 (SPCPB1C11.02), amino-acid permease: target of RNA polymerase II cis-regulatory region sequence-specific DNA binding, high-throughput direct assay, PMID 40015273
- SPOM_SPCTRNASER.13 (SPCTRNASER.13), tRNA-Ser: target of RNA polymerase II cis-regulatory region sequence-specific DNA binding, high-throughput direct assay, PMID 40015273
- SPOM_SPNCRNA.1126 (SPNCRNA.1126), ncRNA: target of RNA polymerase II cis-regulatory region sequence-specific DNA binding, high-throughput direct assay, PMID 40015273
- SPOM_SPNCRNA.1133 (SPNCRNA.1133), ncRNA: target of RNA polymerase II cis-regulatory region sequence-specific DNA binding, high-throughput direct assay, PMID 40015273
- SPOM_SPNCRNA.1495 (SPNCRNA.1495), ncRNA: target of RNA polymerase II cis-regulatory region sequence-specific DNA binding, high-throughput direct assay, PMID 40015273
- SPOM_SPNCRNA.1547 (SPNCRNA.1547), ncRNA: target of RNA polymerase II cis-regulatory region sequence-specific DNA binding, high-throughput direct assay, PMID 40015273
- SPOM_SPNCRNA.1548 (SPNCRNA.1548), ncRNA: target of RNA polymerase II cis-regulatory region sequence-specific DNA binding, high-throughput direct assay, PMID 40015273
- SPOM_SPNCRNA.163 (SPNCRNA.163), ncRNA: target of RNA polymerase II cis-regulatory region sequence-specific DNA binding, high-throughput direct assay, PMID 40015273
- SPOM_SPNCRNA.324 (SPNCRNA.324), ncRNA: target of RNA polymerase II cis-regulatory region sequence-specific DNA binding, high-throughput direct assay, PMID 40015273
- SPOM_SPNCRNA.71 (SPNCRNA.71), ncRNA: target of RNA polymerase II cis-regulatory region sequence-specific DNA binding, high-throughput direct assay, PMID 40015273
- SPOM_SPNCRNA.872 (SPNCRNA.872), ncRNA: target of RNA polymerase II cis-regulatory region sequence-specific DNA binding, high-throughput direct assay, PMID 40015273

Regulon: res1 regulon
Regulator gene: SPBC725.16, MBF transcription factor complex subunit Res1
